ST8SIA2: pathway-derived functional interactions
Reactome functional interaction network. Organism: Homo sapiens.

- ST8SIA2 acts on [catalysis] NCAM1.
- ST8SIA2 is acted on by [expression control] EP300, HDAC2, RXRA.